# URE2 regulon (part 1 of 2)

Organism: Saccharomyces cerevisiae S288c
Source: YEASTRACT+
Targets: 3249 genes: 0 with DNA binding evidence, 3249 with expression evidence, 0 with both
Sign: positive means that the factor raises the gene's expression

Northern blot - wt vs TF mutant (indirect evidence; Avendaño 2005, PMID 15948967). Strain CLA-706. Condition: YPD medium; exponential phase. Genes negatively regulated (1):
DAL5

lacZ - wt vs TF mutant (indirect evidence; Rubio-Texeira 2007, PMID 17254574). Strain CKY835. Condition: Cells grown at 24 .C in minimal medium with ammonia as nitrogen source. Genes positively regulated (1):
CIT2

lacZ - wt vs TF mutant (indirect evidence; Rubio-Texeira 2007, PMID 17254574). Strain CKY835. Condition: Cells grown at 24 .C in minimal medium with glutamate as nitrogen source. Genes positively regulated (1):
CIT2

lacZ - wt vs TF mutant (indirect evidence; Rubio-Texeira 2007, PMID 17254574). Strain CKY835. Condition: Cells grown at 24 .C in minimal medium with glutamine as nitrogen source. Genes negatively regulated (2):
CIT2, GAP1

lacZ - wt vs TF mutant (indirect evidence; Rubio-Texeira 2007, PMID 17254574). Strain CKY835. Condition: Cells grown at 24 .C in minimal medium with ammonia as nitrogen source. Genes negatively regulated (1):
GAP1

lacZ - wt vs TF mutant (indirect evidence; Rubio-Texeira 2007, PMID 17254574). Strain CKY835. Condition: Cells grown at 24 .C in minimal medium with glutamate as nitrogen source. Genes negatively regulated (1):
GAP1

GFP - wt vs TF mutant (indirect evidence; Neklesa 2009, PMID 19521502). Strain BY4743. Condition: YPD. Genes negatively regulated (1):
DAL80

GFP - wt vs TF mutant (indirect evidence; Neklesa 2009, PMID 19521502). Strain BY4743. Condition: 15 hour growth in YPD medium containing 20 ng/mL of rapamycin. Genes negatively regulated (1):
DAL80

Enzyme activity - wt vs TF mutant (indirect evidence; Coschigano 1991, PMID 1990286). Strain S288c. Condition: Glutamine - Yeast cells were grown with glutamine as a nitrogen source. Genes negatively regulated (2):
GDH2, GLN1

Northern blot - wt vs TF mutant (indirect evidence; González 2017, PMID 28912343). Strain CLA11-700. Condition: MM medium with 2% glucose with glutamine (7 mM). Genes negatively regulated (2):
BAT2, DAL5

Northern blot - wt vs TF mutant (indirect evidence; Smart 1996, PMID 8816501). Strain TCY1. Condition: Wickerham's minimal medium + glycine. Genes negatively regulated (1):
CAR1

lacZ - wt vs TF mutant (indirect evidence; Soussi-Boudekou 1997, PMID 9106207). Strain SIGMA1278b. Condition: Minimal medium + NH4+. Genes negatively regulated (1):
DAL80

Northern blot - wt vs TF mutant (indirect evidence; Coffman 1997, PMID 9171383). Strain TCY1. Condition: Minimal medium + asparagine. Genes negatively regulated (1):
DAL80

Northern blot - wt vs TF mutant (indirect evidence; Coffman 1997, PMID 9171383). Strain TCY1. Condition: Minimal medium + GABA. Genes negatively regulated (1):
DAL80

Northern blot - wt vs TF mutant (indirect evidence; Coffman 1997, PMID 9287023). Strain TCY1. Condition: Minimal medium + asparagine. Genes negatively regulated (1):
CPS1

RNA-seq analysis - WT vs TF Deletion (indirect evidence; Ponomarova 2017, PMID 28964698). Strain S90. Condition: Second acidic phase (day 21): Giant colonies grown on GM solid agar (1% yeast extract, 3% glycerol, 2% agar, 30 mM CaCl2) at room temperature; colonies harvested at day 21, corresponding to the second acidic phase. Genes negatively regulated (1614):
SEO1, FLO9, NHP6B, YBR090C, PHO5, YBR096W, SIF2, YMC2, VID24, SND3, IML3, ALG1, YSA1, LYS2, TFC1, TPS1, VMA2, ATG14, SHE3, AGP2, YBR138C, ATG42, ADH5, RTC2, YSW1,
IFA38, UBS1, YPC1, YBR184W, PGI1, KTR4, DER1, MCM7, COS111, LDH1, DUR12, ERV15, AME1, SDS24, PYC2, PDB1, MCX1, ROT2, OM14, DAD3, ARC40, VHC1, THI2, VVS1, ALG7,
HIS7, ARO4, TRS20, RCF3, RIB5, MIC12, SDH8, RIF1, YBR287W, SUL1, PHO89, MAL33, MAL31, MAL32, CHA1, VAC17, MRC1, PRD1, PBN1, APA1, YCL042W, GLK1, GID7, LSB5, MXR2,
HIS4, AGP1, LEU2, SGF29, ILV6, STP22, LDB16, RER1, CIT2, ADP1, PGK1, POL4, CWH43, YCR023C, RIM1, BUD5, YCR043C, RRT12, THR4, TAH1, TVS1, SED4, CPR4, SSK22, SOL2,
ERS1, PTC6, YCR085W, CSM1, ABP1, KIN82, CDC50, GIT1, YCR099C, EMA35, YCR101C, SOR2, LRG1, ADY3, GUD1, AIM6, PHO13, OST4, BRE4, HO, HBT1, RRI1, GDH2, PRR2, SHR3,
YDL211C, YDL199C, GGC1, ASF2, SNF3, PPH22, YDL186W, VMA1, RPL41A, PAR32, GLT1, UGA3, UGX2, CDC9, MSH5, ATG9, CRD1, RGT2, ARF2, HNT1, IWR1, TMA17, PHO2, NSE4, QRI7,
DUN1, PMT5, UBX3, YDL085C-A, MRK1, YET3, BDF2, CBS1, COX9, IDP1, RAD59, MCH1, STP4, NPC2, GPR1, ARP2, MRX9, GPM2, ERP3, GRX6, YDL009C, APC11, MED2, MCD1, RCR2,
MAF1, SNQ2, DAD1, KCS1, ATG31, VPS54, LYS14, ARO3, ENA5, ENA2, ENA1, RSM10, HEM13, TPI1, YDR061W, AIM7, DOS2, SNF11, TPS2, RAD55, TVP23, SSS1, ILT1, GIS1, BMH2,
TVP15, TMS1, PDS1, ARO1, YDR131C, SWI5, KGD2, NUM1, CPR1, HOM2, STB3, ARG82, NGG1, SDH4, CSN9, NVJ3, SAS4, CDC1, VPS64, SPC19, AHA1, ADR1, MFB1, HTB1, HTA1,
ADK1, LYS4, AMD2, VHS1, BTT1, CHL4, HSP78, EXG2, CIA1, PMP3, MTH1, PHM6, DPP1, INM2, SUR2, GPI11, CPR5, HNT2, PMT7, GIC2, TFB1, RAD34, IPK1, MCM21, YFT2,
DAD4, YCG1, PEX3, MSN5, HXT7, HXT6, YDR344C, HXT3, YPQ2, TRP4, SPC110, GGA1, CTS2, LSM6, YRA1, COI1, NKP1, ATO3, MUS81, CIN10, IAT4, PDR15, STE14, DFM1, DYN2,
SNX41, PPM1, PPZ2, THI74, DOT1, YDR444W, PPN1, NHX1, SDC1, JIP4, PEX29, DIG2, PHO8, KRE2, RIB3, PAC11, LCD1, PLM2, SPG3, PSP1, SMT3, EMI2, GRH1, EUG1, SNA2,
CAB1, PAD1, FDC1, IRC4, YEL073C, RMD6, DLD3, DSF1, HXT13, YEL067C, HPA3, AVT2, CAN1, NPR2, CIN8, PRB1, SOM1, HHY1, HAT2, AFG1, VMA8, FRD1, YEF1, ECM10, BUD16,
VMA3, YEL025C, PMP2, GTT3, UBC8, GLC3, GCN4, MIT1, YEA6, WBP1, IRC22, MNN1, PMI40, FMP52, NTF2, YER010C, HEM14, BUD25, FAA2, BIM1, SPC25, GPA2, PRO3, YAT2, GAL83,
CHZ1, YPT31, FIR1, GLN3, ERG28, SPO73, HOM3, PIC2, HIS1, FCY2, HMF1, PET117, PCL6, FCY21, FCY22, THO1, ICL1, RGI1, ARG56, RNR1, VTC1, ALD5, YER076C, YER079W, GET2,
YER084W, AIM10, SBH1, DOT6, TRP2, RAD51, UBP9, AVT6, YER121W, GDI1, MAG1, DDI1, YER152C, COG3, SPT2, ADK2, TMT1, BMH1, YER188W, AQY3, DAK2, ZNF1, YFL051C, FMP32, SEC53,
ACT1, TUB2, RIM15, CAF16, GAT1, LPD1, GNA1, MDJ1, VTC2, YPI1, YFR006W, CMK1, GSY1, AIP5, IGD1, YFR018C, CSS2, ATG18, HIS2, ECO1, MET10, SMC2, OSW7, SAP155, ERJ5,
KEG1, DUG1, MRX20, CNN1, KGD4, HXK1, IRC7, YPS5, MNT2, ZRT1, HXK2, RTG2, RMR1, GUS1, SAP4, VID30, OST5, SDT1, COG1, BOL2, MDM34, YPT32, MIG2, CHC1, ARO8,
EMP24, YIP4, DSD1, GTS1, YRB30, RAD54, YIP5, AIM14, ARI1, RRT6, YGL140C, MET13, YGL118C, CDC20, YGL108C, MLC1, VPS73, PAN2, SPC105, GUP1, MIY3, MPS2, ALG2, PYC1, DUO1,
PKP2, MIG1, HOP2, RPL30, CWH41, TRP5, STT3, ALK1, GET1, MPO1, LEU1, PMC1, COG7, ERP6, STF2, NMA2, YGR017W, YGR018C, UGA1, VMA7, MTL1, YGR025W, YGR026W, RPS25A, IMO32,
GSC2, YGR035C, RME1, TAM41, ERG25, YGR067C, ROM1, PIL1, PDC6, DBF2, TPC1, TEL2, VOA1, CLB1, CLD1, DAM1, MEP1, YGR122W, VSB1, YGR130C, VPS62, BTN2, YGR153W, GTO1, PTI1,
CHO2, RTS3, CLC1, CBP4, OKP1, RNR4, TFG1, BUB1, TDH3, XKS1, PMT6, PCT1, YCH1, ADE3, TDA10, TOS2, PET54, BNS1, PHO81, PEX21, PFK1, YAP1802, MPC3, LSC2, ENO1,
COQ6, MTM1, FOL2, RTT102, SCW4, BGL2, ERV29, BIO2, IMA1, MAL13, MAL11, MAL12, COS8, SBP1, GUT1, GOS1, WSC4, SNF6, RIM4, NPR3, AIM17, APM2, DUR3, LAG1, OSH7,
STP2, YSC84, YSC83, ARG4, MYO1, VMA16, DAP2, YHI9, PUT2, MSC7, VMA10, SRB2, DOG2, DOG1, INM1, SMF2, GIC1, PAN5, PTC7, YHR078W, LAM4, NAM8, MSR1, HXT4, TRA1,
GEP4, GGA2, ERP5, YHR112C, APE4, TOM71, YHR131C, ECM14, IGO2, SPL2, YHR139C-A, YHR140W, SPO16, RTT107, KEL1, TDA11, YAP1801, MPC2, SPC97, YHR173C, ENO2, CTR2, STB5, YHR180W, LNP1,
MDM31, NVJ1, SMN1, SET5, BAT1, YHR210C, FLO5, PHO12, IMD2, VTH1, IMA3, YIL165C, NIT1, YIL163C, SUC2, AIM20, UBP7, GUT2, RRD1, ATG32, NDC80, AXL2, VHS2, KGD1, AYR1,
QDR2, RPI1, RHO3, HIS5, HOS4, COX5B, PFK26, FMC1, FYV10, LYS12, YIL089W, AVT7, SEC6, YIL067C, ARC15, YIL060W, YIL059C, VHR1, MMF1, PCL7, PIG2, CBR1, CST6, CAP2, IRR1,
VID28, SNL1, YIL014C-A, PDR11, EST3, AIM21, EGH1, DSN1, VLD1, YIR016W, MET28, YAP5, FLO11, SEC11, DAL81, DAL1, DAL4, DAL2, DCG1, DAL7, DAL3, LYS1, YIR042C, VTH2, IMA4,
REE1, HXT8, OPT1, ECM25, RPL39, SWE1, RFA3, CPS1, TOH1, TPK1, YJL163C, SNA3, IDS2, ROQ1, YAK1, GLG2, LCB3, YJL118W, PHO86, GSM1, MEF2, RNR2, BBC1, MPS3, MAD3,
VTC4, SYS1, OST1, PRE3, AVT1, MHO1, TDH2, CAL4, PEX39, ILV3, REC107, BNA1, RBH2, RAV1, HUL4, MLO127, GEF1, VPS55, ANB1, BFA1, PTK2, CBF1, ARP3, TOR1, OPI3,
HOC1, CDC11, ACF4, YJR084W, JSN1, URA8, CPA2, YMR1, NNF1, ILM1, JHD2, RSF2, STR2, MNS1, XPT1, MET5, IML1, HOM6, PMT4, YJR146W, BAT2, YJR149W, DAL5, YJR154W, AAD10,
SOR1, SRY1, OXP1, DOA1, TRP3, STE6, EMC3, MNN4, PTK1, PEX1, PXA2, FAT3, NNK1, KKQ8, KDX1, APE2, GPM1, SDH1, SDH3, TGL1, RCI50, MYO3, PGM1, YPK1, SSH4,
OAC1, VPH2, HAP4, SLD2, APE1, HSL1, YPF1, CWP2, MBR1, BUD2, YKL091C, MIF2, MDH1, HOT13, VMA5, OSI1, YKL069W, YNK1, YKL063C, MSN4, FBA1, TOA2, SFK1, ELM1, MMO1,
PHD1, SPC42, PTM1, AIM26, UGP1, TUL1, PAN3, SKA1, ARC19, LAC1, DID4, MET14, VPS1, MEH1, HEL1, ALY1, SPO14, YKR032W, DAL80, GAP1, HFL1, DYN1, RHO4, RPS21A, GLG1,
OAF3, GPT2, YKR075C, DAD2, TVP38, PXL1, PTR2, ESL2, UBP11, SIR1, FLO10, FRE6, COF1, LDB18, FPS1, SDH2, VPS13, UBI4, SSA2, SPO75, RTT109, DNM1, SSL1, LOT6, PSR2,
IRC25, IZH3, SNF7, AAT2, SMF3, MLH2, YLR036C, RIC1, TRX1, STU2, MLO50, EMA19, NRS1, OSW2, ERG3, SPC3, SIC1, EMP46, SRL2, GAA1, ALT1, SUL2, CCW12, YLR112W, SRN2,
YLR122C, YLR126C, TIS11, PUT1, PEP3, GID11, PCD1, YLR152C, ACS2, ASP3-1, YLR156W, ASP3-2, ASP3-3, YLR159W, ASP3-4, YLR161W, SHH4, YLR177W, YLR179C, TOS4, ATG26, UPS1, COQ9, HMX1, ENT2,
PNP1, CLB4, ATG38, TUB4, COA4, ECM22, EST1, TOP3, FAR10, CDD1, ERF2, YLR257W, GSY2, HSP60, NEJ1, YCS4, PIG1, YLR278C, RSO55, PUT7, RPS30A, COQ11, ECM38, EXG1, HRI1,
ACO1, UBC12, CDA1, ATG39, SPH1, CDC3, NKP2, PEX30, YLR326W, TMA10, YLR345W, DIC1, NIT3, BUD8, ILV5, GRX8, ARC18, ROM2, CTF3, NAM2, SMC6, VAC14, ART10, BDF1, SEI1,
BLS1, VPS36, ATG17, TUS1, ECM30, DIF1, CAR2, LSM3, SIR3, GMC2, VMA6, FMP27, PDP3, YLR456W, COX14, TUB3, PHO84, NDI1, BUL2, ZDS2, MDM1, CUE4, TSL1, ARG81, TAF13,
RPM2, TUB1, YML083C, CFF1, ERV41, HUG1, CMP2, YML053C, SUR7, GSF2, CGI121, SRC1, RCF1, OST6, ERV25, YPT7, AIM34, YMR007W, PLB1, HXT2, SEC59, ERG5, STB4, YMR027W, FAR8,
RSF1, EIS1, ARG80, CSM3, STB2, AAC1, ARG7, RIM9, VPS20, CTF18, ISF1, ADH3, SEG1, PDL32, VBA1, YMR103C, YPK2, PGM2, YKU80, HFD1, YMR114C, SPC24, ASI1, GID8, RIM11,
FDO1, SWP1, YIM1, RIM13, YMR155W, CVM1, INP2, FPY1, SSO2, HSC82, SGS1, ICY1, CIK1, CLN1, ERG2, INP1, PFK2, YMR206W, YMR209C, MGL2, DML1, GAS3, FMP42, CUS1, YHM2,
GTO3, HOR7, MLO1, YMR253C, YMR254C, GFD1, TPS3, YMR262W, CUE1, SCS7, ATR2, CAT8, YKU70, TDA1, PRC1, LIP1, DYN3, ADH2, UBP15, GLC8, YMR320W, RPD3, VNX1, ATP11, DAL82,
RFA2, SKP2, ZIM17, MCK1, BXI1, YPT11, TOS6, ERG24, CAF120, MET2, GOR1, SEC2, IST1, PDR17, ATX1, SIP3, SLA2, ATG2, ZWF1, LAP3, YTP1, PDR16, CNM67, ATG4, ADE12,
PPN2, SLZ1, NPR1, MDG1, FMP41, SKO1, ASI2, INN1, MPF1, MEP2, SRV2, EAF7, FPR1, NRK1, TEP1, SPC98, ESBP6, MLS1, YNL115C, INP52, LEU4, AVT4, OCA1, RAS2, END3,
PMS1, TPM1, APJ1, MLF3, MSK1, RNH201, LAT1, YNL046W, LAP2, YNL040W, GPI15, IDH1, NCE103, HHT2, HHF2, CRZ1, YNL011C, IDP3, SIS1, LST8, CIT1, ATO2, NRM1, YNR014W, CPR8,
SSK2, SOL1, ARC35, PET494, BIO5, BIO4, BIO3, MNT4, YNR065C, YNR066C, YNR068C, BSC5, HXT17, MAN2, AAD15, YOL163W, YOL162W, IMA2, DCP1, SPT20, PEX11, RIB4, PFK27, VPS68, MDH2,
MCH4, RRI2, SKM1, MDY2, MSH2, DUF1, ADH1, ATG19, DSC2, NBA1, NUF2, MET22, MAM3, GPD2, ARG1, GPM3, AIM39, GSH2, RRT8, LDS2, PEX15, NGL1, OPI10, GAS5, MIM1,
TOS7, ESC8, IRC10, HTZ1, PLB3, PFA4, YSP3, SLG1, RTS1, ERP4, YOR019W, HSP10, BUB3, STI1, HMS1, SHE4, IRC23, RSB1, VHS3, ASE1, YOR062C, VPS5, GYP1, SGO1, CDC21,
ATX2, DIA2, WHI5, OST3, TCB1, YVC1, ECM3, YOR111W, AZF1, PFY1, CAT5, ORT1, IDH2, SIA1, LSC1, SMP3, ISN1, PNS1, DDP1, RPS28A, GAC1, DCI1, SPR1, HIS3, AIM41,
RUD3, STE13, ODC2, DSC3, HER1, MCP1, WTM2, WTM1, DGA1, SRL1, DSE3, HRK1, TPO4, HUA2, RDL1, YOR292C, MUM3, MBF1, SPS4, YOR314W, SFG1, COT1, FAA1, GNT1, PMT3,
FRT1, MYO2, PDR10, MIP1, VMA4, YOR343C, TYE7, PYK2, PUT4, CIR2, SNX3, PIP2, NDD1, NUD1, FRE5, PHR1, YOR387C, SAM3, ATP15, MDL2, KAR9, PLC1, ACM1, DIP5, YPL264C,
FUM1, CUB1, YPL257W, BBP1, VIK1, ATG41, GAL4, CIN2, HSP82, VMA11, USV1, ALG5, MMT2, PCL8, LEA1, IPL1, RKM1, PGC1, OXR1, SPT14, MRX4, ATG29, SET6, SVS1, KIP2,
PEP4, RAD53, PXA1, POC4, ISU1, ODC1, HHO1, SPC29, RNY1, HOS3, YPL113C, CAR1, GDE1, CQD1, FMP30, EEB1, SSU1, YPL077C, GCR1, HTC1, RGL1, YPL062W, ALD6, SUR1, LEE1,
MRX11, PHO85, SKS1, VTC3, CTF19, IRC15, CIP1, RET3, TFC8, NCR1, LSP1, ULA1, CIT3, PDH1, YPR003C, ICL2, MRX21, CMR3, ATH1, YPR027C, YOP1, APL4, CSR2, GLN1, VMA13,
ERV2, THP3, MCM16, MAK3, NHP6A, YPR053C, BRR1, YMC1, JID1, YPR063C, YPR064W, SPE3, DIB1, MDM36, YPR089W, DBF20, PIS1, CLB2, CTF4, LOA1, KAR3, ASN1, NCE102, SUE1, NCA2,
MET16, CSA1, ATG13, OPT2, YPR195C, YPR196W, SGE1, ARR1, ARR2, SNR82, SNR83, SNR86, ATP6, BDH2, BDH1, GPB2, PEX22, ACS1, AIM2, BOL1, CDC19, MTW1, POP5, FRT2, SAW1,
ATS1, ERP2, SSA1, VPS8, TFC3, ERP1, RFA1, SEN34, UIP3, PRM9, MST28, PHO11, RTG3, SFT2, BRN1, MRX3, SCS22, AVT5, HOI1, BOI1, ALG3, PET112, ATG8, KIP1, PTC3,
SAS3, PIN4, SEC17, EDE1, PSY4, YBL044W, ECM13, ERD2, APL3, RIB1, HEK2, SHE1, YBL029C-A, YBL029W, HAP3, PEP1, ACH1, SLA1, HTA2, HTB2, NTH2, DSF2, HHF1, HHT1, IPP1,
MNN2, GAL10, ETR1, YPK3, PDX3, CSG2, SCO1, CHS2, FAT1, QDR3, TCM62, GIP1, FMP23, REB1, REG2, RFS1, TSC3, ALG14, YBR071W, SLM4, ECM33, UBC4, AAC3, IST2, SRS2,
GWT1, SIP4, IML2, ICS3, PSF2, ARG2, YJL068C, LAS21, BNA3, YHC3, IKS1, TDH1, CHM7, MHP1, BET4, NFT1, TYC1, EGO2, YDR003W-A, YBL005W-B, PCC1, SNR19, YDR170W-A, YDR169C-A, YDR182W-A,
CSH1, YDR524C-B, YER160C, YGR161C-D, SNR17A, TLC1, YGR109W-A, YGR204C-A, SNR11, YHR007C-A, NBL1, YIL082W-A, YIR018C-A, DPI8, YKL096C-B, LYS21, YLR035C-A, ERI1, YMR045C, GIP2, CMC4, YNL277W-A, YNL284C-A, VMA9, YNL284C-B,
DGR1, YOL038C-A, YOR142W-B, COA2, SPO24, YBL005W-A, SNR128, YJL047C-A, SNR30, SNR33, SNR34, SNR37, SNR4, SNR43, SNR49, SNR51, SNR63, SNR7-L, SNR7-S, SNR70, SUF2, YBR012W-B, YGR161W-C, YHR214C-B, YLR159C-A,
YMR046C, YMR050C, RPR1, SCR1, YLR157W-D, SNR85, ICR1, RUF20, COX26, MEO1, MIN7, YGL194C-A, YJL077W-A, YPR170W-B

RNA-seq analysis - WT vs TF Deletion (indirect evidence; Ponomarova 2017, PMID 28964698). Strain S90. Condition: Grown in CDM35 at 30 ºC and harvested at OD600 of 1. Transcription factor gene deletion. Genes negatively regulated (1614):
SEO1, FLO9, NHP6B, YBR090C, PHO5, YBR096W, SIF2, YMC2, VID24, SND3, IML3, ALG1, YSA1, LYS2, TFC1, TPS1, VMA2, ATG14, SHE3, AGP2, YBR138C, ATG42, ADH5, RTC2, YSW1,
IFA38, UBS1, YPC1, YBR184W, PGI1, KTR4, DER1, MCM7, COS111, LDH1, DUR12, ERV15, AME1, SDS24, PYC2, PDB1, MCX1, ROT2, OM14, DAD3, ARC40, VHC1, THI2, VVS1, ALG7,
HIS7, ARO4, TRS20, RCF3, RIB5, MIC12, SDH8, RIF1, YBR287W, SUL1, PHO89, MAL33, MAL31, MAL32, CHA1, VAC17, MRC1, PRD1, PBN1, APA1, YCL042W, GLK1, GID7, LSB5, MXR2,
HIS4, AGP1, LEU2, SGF29, ILV6, STP22, LDB16, RER1, CIT2, ADP1, PGK1, POL4, CWH43, YCR023C, RIM1, BUD5, YCR043C, RRT12, THR4, TAH1, TVS1, SED4, CPR4, SSK22, SOL2,
ERS1, PTC6, YCR085W, CSM1, ABP1, KIN82, CDC50, GIT1, YCR099C, EMA35, YCR101C, SOR2, LRG1, ADY3, GUD1, AIM6, PHO13, OST4, BRE4, HO, HBT1, RRI1, GDH2, PRR2, SHR3,
YDL211C, YDL199C, GGC1, ASF2, SNF3, PPH22, YDL186W, VMA1, RPL41A, PAR32, GLT1, UGA3, UGX2, CDC9, MSH5, ATG9, CRD1, RGT2, ARF2, HNT1, IWR1, TMA17, PHO2, NSE4, QRI7,
DUN1, PMT5, UBX3, YDL085C-A, MRK1, YET3, BDF2, CBS1, COX9, IDP1, RAD59, MCH1, STP4, NPC2, GPR1, ARP2, MRX9, GPM2, ERP3, GRX6, YDL009C, APC11, MED2, MCD1, RCR2,
MAF1, SNQ2, DAD1, KCS1, ATG31, VPS54, LYS14, ARO3, ENA5, ENA2, ENA1, RSM10, HEM13, TPI1, YDR061W, AIM7, DOS2, SNF11, TPS2, RAD55, TVP23, SSS1, ILT1, GIS1, BMH2,
TVP15, TMS1, PDS1, ARO1, YDR131C, SWI5, KGD2, NUM1, CPR1, HOM2, STB3, ARG82, NGG1, SDH4, CSN9, NVJ3, SAS4, CDC1, VPS64, SPC19, AHA1, ADR1, MFB1, HTB1, HTA1,
ADK1, LYS4, AMD2, VHS1, BTT1, CHL4, HSP78, EXG2, CIA1, PMP3, MTH1, PHM6, DPP1, INM2, SUR2, GPI11, CPR5, HNT2, PMT7, GIC2, TFB1, RAD34, IPK1, MCM21, YFT2,
DAD4, YCG1, PEX3, MSN5, HXT7, HXT6, YDR344C, HXT3, YPQ2, TRP4, SPC110, GGA1, CTS2, LSM6, YRA1, COI1, NKP1, ATO3, MUS81, CIN10, IAT4, PDR15, STE14, DFM1, DYN2,
SNX41, PPM1, PPZ2, THI74, DOT1, YDR444W, PPN1, NHX1, SDC1, JIP4, PEX29, DIG2, PHO8, KRE2, RIB3, PAC11, LCD1, PLM2, SPG3, PSP1, SMT3, EMI2, GRH1, EUG1, SNA2,
CAB1, PAD1, FDC1, IRC4, YEL073C, RMD6, DLD3, DSF1, HXT13, YEL067C, HPA3, AVT2, CAN1, NPR2, CIN8, PRB1, SOM1, HHY1, HAT2, AFG1, VMA8, FRD1, YEF1, ECM10, BUD16,
VMA3, YEL025C, PMP2, GTT3, UBC8, GLC3, GCN4, MIT1, YEA6, WBP1, IRC22, MNN1, PMI40, FMP52, NTF2, YER010C, HEM14, BUD25, FAA2, BIM1, SPC25, GPA2, PRO3, YAT2, GAL83,
CHZ1, YPT31, FIR1, GLN3, ERG28, SPO73, HOM3, PIC2, HIS1, FCY2, HMF1, PET117, PCL6, FCY21, FCY22, THO1, ICL1, RGI1, ARG56, RNR1, VTC1, ALD5, YER076C, YER079W, GET2,
YER084W, AIM10, SBH1, DOT6, TRP2, RAD51, UBP9, AVT6, YER121W, GDI1, MAG1, DDI1, YER152C, COG3, SPT2, ADK2, TMT1, BMH1, YER188W, AQY3, DAK2, ZNF1, YFL051C, FMP32, SEC53,
ACT1, TUB2, RIM15, CAF16, GAT1, LPD1, GNA1, MDJ1, VTC2, YPI1, YFR006W, CMK1, GSY1, AIP5, IGD1, YFR018C, CSS2, ATG18, HIS2, ECO1, MET10, SMC2, OSW7, SAP155, ERJ5,
KEG1, DUG1, MRX20, CNN1, KGD4, HXK1, IRC7, YPS5, MNT2, ZRT1, HXK2, RTG2, RMR1, GUS1, SAP4, VID30, OST5, SDT1, COG1, BOL2, MDM34, YPT32, MIG2, CHC1, ARO8,
EMP24, YIP4, DSD1, GTS1, YRB30, RAD54, YIP5, AIM14, ARI1, RRT6, YGL140C, MET13, YGL118C, CDC20, YGL108C, MLC1, VPS73, PAN2, SPC105, GUP1, MIY3, MPS2, ALG2, PYC1, DUO1,
PKP2, MIG1, HOP2, RPL30, CWH41, TRP5, STT3, ALK1, GET1, MPO1, LEU1, PMC1, COG7, ERP6, STF2, NMA2, YGR017W, YGR018C, UGA1, VMA7, MTL1, YGR025W, YGR026W, RPS25A, IMO32,
GSC2, YGR035C, RME1, TAM41, ERG25, YGR067C, ROM1, PIL1, PDC6, DBF2, TPC1, TEL2, VOA1, CLB1, CLD1, DAM1, MEP1, YGR122W, VSB1, YGR130C, VPS62, BTN2, YGR153W, GTO1, PTI1,
CHO2, RTS3, CLC1, CBP4, OKP1, RNR4, TFG1, BUB1, TDH3, XKS1, PMT6, PCT1, YCH1, ADE3, TDA10, TOS2, PET54, BNS1, PHO81, PEX21, PFK1, YAP1802, MPC3, LSC2, ENO1,
COQ6, MTM1, FOL2, RTT102, SCW4, BGL2, ERV29, BIO2, IMA1, MAL13, MAL11, MAL12, COS8, SBP1, GUT1, GOS1, WSC4, SNF6, RIM4, NPR3, AIM17, APM2, DUR3, LAG1, OSH7,
STP2, YSC84, YSC83, ARG4, MYO1, VMA16, DAP2, YHI9, PUT2, MSC7, VMA10, SRB2, DOG2, DOG1, INM1, SMF2, GIC1, PAN5, PTC7, YHR078W, LAM4, NAM8, MSR1, HXT4, TRA1,
GEP4, GGA2, ERP5, YHR112C, APE4, TOM71, YHR131C, ECM14, IGO2, SPL2, YHR139C-A, YHR140W, SPO16, RTT107, KEL1, TDA11, YAP1801, MPC2, SPC97, YHR173C, ENO2, CTR2, STB5, YHR180W, LNP1,
MDM31, NVJ1, SMN1, SET5, BAT1, YHR210C, FLO5, PHO12, IMD2, VTH1, IMA3, YIL165C, NIT1, YIL163C, SUC2, AIM20, UBP7, GUT2, RRD1, ATG32, NDC80, AXL2, VHS2, KGD1, AYR1,
QDR2, RPI1, RHO3, HIS5, HOS4, COX5B, PFK26, FMC1, FYV10, LYS12, YIL089W, AVT7, SEC6, YIL067C, ARC15, YIL060W, YIL059C, VHR1, MMF1, PCL7, PIG2, CBR1, CST6, CAP2, IRR1,
VID28, SNL1, YIL014C-A, PDR11, EST3, AIM21, EGH1, DSN1, VLD1, YIR016W, MET28, YAP5, FLO11, SEC11, DAL81, DAL1, DAL4, DAL2, DCG1, DAL7, DAL3, LYS1, YIR042C, VTH2, IMA4,
REE1, HXT8, OPT1, ECM25, RPL39, SWE1, RFA3, CPS1, TOH1, TPK1, YJL163C, SNA3, IDS2, ROQ1, YAK1, GLG2, LCB3, YJL118W, PHO86, GSM1, MEF2, RNR2, BBC1, MPS3, MAD3,
VTC4, SYS1, OST1, PRE3, AVT1, MHO1, TDH2, CAL4, PEX39, ILV3, REC107, BNA1, RBH2, RAV1, HUL4, MLO127, GEF1, VPS55, ANB1, BFA1, PTK2, CBF1, ARP3, TOR1, OPI3,
HOC1, CDC11, ACF4, YJR084W, JSN1, URA8, CPA2, YMR1, NNF1, ILM1, JHD2, RSF2, STR2, MNS1, XPT1, MET5, IML1, HOM6, PMT4, YJR146W, BAT2, YJR149W, DAL5, YJR154W, AAD10,
SOR1, SRY1, OXP1, DOA1, TRP3, STE6, EMC3, MNN4, PTK1, PEX1, PXA2, FAT3, NNK1, KKQ8, KDX1, APE2, GPM1, SDH1, SDH3, TGL1, RCI50, MYO3, PGM1, YPK1, SSH4,
OAC1, VPH2, HAP4, SLD2, APE1, HSL1, YPF1, CWP2, MBR1, BUD2, YKL091C, MIF2, MDH1, HOT13, VMA5, OSI1, YKL069W, YNK1, YKL063C, MSN4, FBA1, TOA2, SFK1, ELM1, MMO1,
PHD1, SPC42, PTM1, AIM26, UGP1, TUL1, PAN3, SKA1, ARC19, LAC1, DID4, MET14, VPS1, MEH1, HEL1, ALY1, SPO14, YKR032W, DAL80, GAP1, HFL1, DYN1, RHO4, RPS21A, GLG1,
OAF3, GPT2, YKR075C, DAD2, TVP38, PXL1, PTR2, ESL2, UBP11, SIR1, FLO10, FRE6, COF1, LDB18, FPS1, SDH2, VPS13, UBI4, SSA2, SPO75, RTT109, DNM1, SSL1, LOT6, PSR2,
IRC25, IZH3, SNF7, AAT2, SMF3, MLH2, YLR036C, RIC1, TRX1, STU2, MLO50, EMA19, NRS1, OSW2, ERG3, SPC3, SIC1, EMP46, SRL2, GAA1, ALT1, SUL2, CCW12, YLR112W, SRN2,
YLR122C, YLR126C, TIS11, PUT1, PEP3, GID11, PCD1, YLR152C, ACS2, ASP3-1, YLR156W, ASP3-2, ASP3-3, YLR159W, ASP3-4, YLR161W, SHH4, YLR177W, YLR179C, TOS4, ATG26, UPS1, COQ9, HMX1, ENT2,
PNP1, CLB4, ATG38, TUB4, COA4, ECM22, EST1, TOP3, FAR10, CDD1, ERF2, YLR257W, GSY2, HSP60, NEJ1, YCS4, PIG1, YLR278C, RSO55, PUT7, RPS30A, COQ11, ECM38, EXG1, HRI1,
ACO1, UBC12, CDA1, ATG39, SPH1, CDC3, NKP2, PEX30, YLR326W, TMA10, YLR345W, DIC1, NIT3, BUD8, ILV5, GRX8, ARC18, ROM2, CTF3, NAM2, SMC6, VAC14, ART10, BDF1, SEI1,
BLS1, VPS36, ATG17, TUS1, ECM30, DIF1, CAR2, LSM3, SIR3, GMC2, VMA6, FMP27, PDP3, YLR456W, COX14, TUB3, PHO84, NDI1, BUL2, ZDS2, MDM1, CUE4, TSL1, ARG81, TAF13,
RPM2, TUB1, YML083C, CFF1, ERV41, HUG1, CMP2, YML053C, SUR7, GSF2, CGI121, SRC1, RCF1, OST6, ERV25, YPT7, AIM34, YMR007W, PLB1, HXT2, SEC59, ERG5, STB4, YMR027W, FAR8,
RSF1, EIS1, ARG80, CSM3, STB2, AAC1, ARG7, RIM9, VPS20, CTF18, ISF1, ADH3, SEG1, PDL32, VBA1, YMR103C, YPK2, PGM2, YKU80, HFD1, YMR114C, SPC24, ASI1, GID8, RIM11,
FDO1, SWP1, YIM1, RIM13, YMR155W, CVM1, INP2, FPY1, SSO2, HSC82, SGS1, ICY1, CIK1, CLN1, ERG2, INP1, PFK2, YMR206W, YMR209C, MGL2, DML1, GAS3, FMP42, CUS1, YHM2,
GTO3, HOR7, MLO1, YMR253C, YMR254C, GFD1, TPS3, YMR262W, CUE1, SCS7, ATR2, CAT8, YKU70, TDA1, PRC1, LIP1, DYN3, ADH2, UBP15, GLC8, YMR320W, RPD3, VNX1, ATP11, DAL82,
RFA2, SKP2, ZIM17, MCK1, BXI1, YPT11, TOS6, ERG24, CAF120, MET2, GOR1, SEC2, IST1, PDR17, ATX1, SIP3, SLA2, ATG2, ZWF1, LAP3, YTP1, PDR16, CNM67, ATG4, ADE12,
PPN2, SLZ1, NPR1, MDG1, FMP41, SKO1, ASI2, INN1, MPF1, MEP2, SRV2, EAF7, FPR1, NRK1, TEP1, SPC98, ESBP6, MLS1, YNL115C, INP52, LEU4, AVT4, OCA1, RAS2, END3,
PMS1, TPM1, APJ1, MLF3, MSK1, RNH201, LAT1, YNL046W, LAP2, YNL040W, GPI15, IDH1, NCE103, HHT2, HHF2, CRZ1, YNL011C, IDP3, SIS1, LST8, CIT1, ATO2, NRM1, YNR014W, CPR8,
SSK2, SOL1, ARC35, PET494, BIO5, BIO4, BIO3, MNT4, YNR065C, YNR066C, YNR068C, BSC5, HXT17, MAN2, AAD15, YOL163W, YOL162W, IMA2, DCP1, SPT20, PEX11, RIB4, PFK27, VPS68, MDH2,
MCH4, RRI2, SKM1, MDY2, MSH2, DUF1, ADH1, ATG19, DSC2, NBA1, NUF2, MET22, MAM3, GPD2, ARG1, GPM3, AIM39, GSH2, RRT8, LDS2, PEX15, NGL1, OPI10, GAS5, MIM1,
TOS7, ESC8, IRC10, HTZ1, PLB3, PFA4, YSP3, SLG1, RTS1, ERP4, YOR019W, HSP10, BUB3, STI1, HMS1, SHE4, IRC23, RSB1, VHS3, ASE1, YOR062C, VPS5, GYP1, SGO1, CDC21,
ATX2, DIA2, WHI5, OST3, TCB1, YVC1, ECM3, YOR111W, AZF1, PFY1, CAT5, ORT1, IDH2, SIA1, LSC1, SMP3, ISN1, PNS1, DDP1, RPS28A, GAC1, DCI1, SPR1, HIS3, AIM41,
RUD3, STE13, ODC2, DSC3, HER1, MCP1, WTM2, WTM1, DGA1, SRL1, DSE3, HRK1, TPO4, HUA2, RDL1, YOR292C, MUM3, MBF1, SPS4, YOR314W, SFG1, COT1, FAA1, GNT1, PMT3,
FRT1, MYO2, PDR10, MIP1, VMA4, YOR343C, TYE7, PYK2, PUT4, CIR2, SNX3, PIP2, NDD1, NUD1, FRE5, PHR1, YOR387C, SAM3, ATP15, MDL2, KAR9, PLC1, ACM1, DIP5, YPL264C,
FUM1, CUB1, YPL257W, BBP1, VIK1, ATG41, GAL4, CIN2, HSP82, VMA11, USV1, ALG5, MMT2, PCL8, LEA1, IPL1, RKM1, PGC1, OXR1, SPT14, MRX4, ATG29, SET6, SVS1, KIP2,
PEP4, RAD53, PXA1, POC4, ISU1, ODC1, HHO1, SPC29, RNY1, HOS3, YPL113C, CAR1, GDE1, CQD1, FMP30, EEB1, SSU1, YPL077C, GCR1, HTC1, RGL1, YPL062W, ALD6, SUR1, LEE1,
MRX11, PHO85, SKS1, VTC3, CTF19, IRC15, CIP1, RET3, TFC8, NCR1, LSP1, ULA1, CIT3, PDH1, YPR003C, ICL2, MRX21, CMR3, ATH1, YPR027C, YOP1, APL4, CSR2, GLN1, VMA13,
ERV2, THP3, MCM16, MAK3, NHP6A, YPR053C, BRR1, YMC1, JID1, YPR063C, YPR064W, SPE3, DIB1, MDM36, YPR089W, DBF20, PIS1, CLB2, CTF4, LOA1, KAR3, ASN1, NCE102, SUE1, NCA2,

Systematic name: YNL229C
Product: glutathione peroxidase
